MNXR181923: aldehyde dehydrogenase [NAD(P)+]

Reaction: neoabietadienal (MNXM165010) + NADP(+) (MNXM5) + H2O (WATER) = (11Z, 13E)-icosa-11,13-dienoate (MNXM30428) + NADPH (MNXM738702)
Not balanced or not checked.
Compounds:
- neoabietadienal (MNXM165010; metacycM:CPD-8711), C20H30O, charge 0, SMILES CC(C)=C1C=C2CCC3[C@](C)(CCC[C@@]3(C)C=O)[C@H]2CC1
- NADP(+) (MNXM5; chebi:58349), C21H25N7O17P3, charge -3, SMILES NC(=O)C1=CC=C[N+]([C@@H]2O[C@H](COP(=O)([O-])OP(=O)([O-])OC[C@H]3O[C@@H](N4C=NC5=C4N=CN=C5N)[C@H](OP(=O)([O-])[O-])[C@@H]3O)[C@@H](O)[C@H]2O)=C1
- H2O (WATER; mnx:WATER), H2O, charge 0, SMILES [H]O[H]
- (11Z, 13E)-icosa-11,13-dienoate (MNXM30428; metacycM:CPD-9843), C20H35O2, charge -1, SMILES CCCCCC/C=C/C=C\CCCCCCCCCC(=O)[O-]
- NADPH (MNXM738702; chebi:57783), C21H26N7O17P3, charge -4, SMILES NC(=O)C1=CN([C@@H]2O[C@H](COP(=O)([O-])OP(=O)([O-])OC[C@H]3O[C@@H](N4C=NC5=C4N=CN=C5N)[C@H](OP(=O)([O-])[O-])[C@@H]3O)[C@@H](O)[C@H]2O)C=CC1
EC numbers: 1.2.1.5 (aldehyde dehydrogenase [NAD(P)(+)])

The same reaction in each source database:
- ModelSEED rxn36613 (aldehyde dehydrogenase [NAD(P)+]; ALDEHYDE-DEHYDROGENASE-NADORNOP+-RXN.c.metaexp.CPD-8711_CPD-9843_NADP_NADPH; ALDH; aldehyde:NAD(P)+ oxidoreductase): H2O + NADP + 4 H+ + neoabietadienal = NADPH + (11Z,13E)-eicosadienoate
